Organism: Homo sapiens

Steps:

Step 1: Synthesis of GAG polyprotein
Equation: HIV-1 unspliced RNA (EMBL:AF033819) => GAG Polyprotein (P04591)
Compartment: cytosol
Gag is translated from the unspliced viral RNA on free ribosomes in the cytoplasm. The products of the pro and pol genes are also synthesized from the unspliced viral RNA, but never as parts of an independent polyprotein. They are initially contained within the Gag-Pro or Gag-Pro-Pol fusion protein, the product of translational readthrough

Members (sub-pathways included) (14): MVB12A, MVB12B, NMT2, RPS27A, TSG101, UBA52, UBAP1, UBB, UBC, VPS28, VPS37A, VPS37B, VPS37C, VPS37D
Human immunodeficiency virus 1 genes: EMBL:AF033819
HIV-1 M:B_HXB2R genes: gag

Name of the pathway: Synthesis And Processing Of GAG, GAGPOL Polyproteins
Reactome R-HSA-174495; GO: viral protein processing (GO:0019082)

Part of: Assembly Of The HIV Virion
Contains the pathways:
- Membrane binding and targetting of GAG proteins

Evidence suggests that the RNA molecules used for the synthesis of Gag and Gag-Pro-Pol are not the same molecules that are packaged into virions. Gag proteins do not appear to aggregate around and capture the RNA contained in the polyribosome from which they emerged, but rather bind to and ultimately encapsidate free transcripts elsewhere. During the replication of retroviruses, large numbers of Gag molecules must be generated to serve as precursors to the structural proteins of the virions. Retroviruses have developed a mechanism that permits expression of the Gag protein at high levels relative to the protein sequences encoded in the pro and pol genes, while retaining coregulated expression. This linkage results from the use of the same initiation codon in the same mRNA to express the gag, pro, and pol genes. Translation of this RNA leads occasionally to synthesis of a fusion protein that is usually called the Gag-Pol precursor but is now more appropriately called the Gag-Pro-Pol precursor